HERV-K_11q22.1 provirus ancestral Pol protein (gene ERVK-25, UniProt P63136, HMDBP11886)

Organism: Homo sapiens
EC: 2.7.7.49, 3.1.26.4
Specific function: Early post-infection, the reverse transcriptase converts the viral RNA genome into double-stranded viral DNA. The RNase H domain of the reverse transcriptase performs two functions. It degrades the RNA template and specifically removes the RNA primer from the RNA/DNA hybrid. Following nuclear import, the integrase catalyzes the insertion of the linear, double-stranded viral DNA into the host cell chromosome. Endogenous Pol proteins may have kept, lost or modified their original function during evolution.

Reactions
Deoxynucleoside triphosphate + DNA(n) = Pyrophosphate + DNA(n + 1) (experimental data)

Associated metabolites
Pyrophosphate

Gene Ontology
Biological process: RNA-dependent DNA replication; DNA integration; nucleic acid phosphodiester bond hydrolysis; DNA recombination
Molecular function: DNA binding; ribonuclease H activity; RNA-directed DNA polymerase activity; RNA binding; zinc ion binding; metal ion binding